Category: Tubulin
Organism: Homo sapiens
Source: UniProt family, family

Members (24):
- TUBA1A, TUBA1B, TUBA1C, TUBA3C, TUBA3D, TUBA3E, TUBA4A, TUBA4B, TUBA8, TUBAL3, TUBB, TUBB1, TUBB2A, TUBB2B, TUBB3, TUBB4A, TUBB4B, TUBB6, TUBB8, TUBB8B, TUBD1, TUBE1, TUBG1, TUBG2